Candidate Homo sapiens genes, from OCR of the figure and alias matching: TNF, TNFRSF1A, MMP9, NFKB1, NFKB2, REL, RELA, RELB, MAPK8, MAPK9, MAPK10, JUN, TIMP3, FOS, FOSB, FOSL2, JUNB, FOSL1, JUND

Caption: Green arrows indicate increase in expression level and red arrows indicate increase in expression level under the cotreatment of 13-cis RA and 1, 25-VD3.: induction;: suppression; RE: response element.
Paper: Treatment of 13-cis retinoic acid and 1,25-dihydroxyvitamin D3 inhibits TNF-alpha-mediated expression of MMP-9 protein and cell invasion through the suppression of JNK pathway and microRNA 221 in human pancreatic adenocarcinoma cancer cells. Yen-Huang Cheng, et al. PLoS One. 2021;16(3):e0247550. PMC7968633, F6
Pathway figure: Treatment of 13-cis retinoic acid and 1,25-dihydroxyvitamin D3 inhibits TNF-alpha-mediated expression of MMP-9 protein and cell invasion through the suppression of JNK pathway and microRNA 221 in human pancreatic adenocarcinoma cancer cells
